Regulon: SO0072 regulon
Species: Shewanella baltica OS155
Database: RegPrecise 3
Biological process: Hypothetical ABC transporter
Regulator family: GntR/Others
Regulator locus tag: Sbal_4277
Regulog: SO0072 - Shewanellaceae
Regulator type: Transcription factor
Regulation mode: repressor
Size: 7 genes in 2 operons
Method: comparative genomics reconstruction; positions are relative to the first gene's start codon

Regulated operons:
- SO0072-SO0073-SO0074. Site: TGTATCAATGTATTAATACA at -34 (score 7.1). Genes: SO0072 (Sbal_4277): Transcriptional regulator, GntR family, YtrA subfamily; SO0073 (Sbal_4276): ABC transporter, ATP-binding protein; SO0074 (Sbal_4275): ABC transporter permease protein.
- PF00561-COG4555-COG1668-SO0068. Site: TGTATTAATACATTGATACA at -79 (score 7.1). Genes: PF00561 (Sbal_4278): Hydrolase, alpha/beta hydrolase fold family; COG4555 (Sbal_4279): Putative ABC-type Na+ transport system, ATPase component; COG1668 (Sbal_4280): Predicted ABC-type Na+ efflux pump, permease component; SO0068 (Sbal_4281): hypothetical protein.
